Organism: Pseudomonas aeruginosa PAO1
Location: Cytoplasmic
General function: metabolic process
Specific function: catalytic activity

Protein: pyochelin biosynthesis protein PchD (pchD, PA4228)